Kinase: EEF2K (eukaryotic elongation factor 2 kinase)
Species: Homo sapiens
Database: PhosphoSitePlus kinase-substrate dataset
Notation: residue and position, then seven residues on each side, with modifiable residues in lower case

Substrates (5):
- STAT3 (signal transducer and activator of transcription 3): Y705 DPGsAAPyLktKFIC (in vivo and in vitro)
- EEF2 (eukaryotic translation elongation factor 2): T57 rAGEtRFtDtRkDEQ in GTP_EFTU (in vivo and in vitro)
- PKM (pyruvate kinase M1/2): T129 GLIkGsGtAEVELkk in PK (in vivo and in vitro)
- EEF2K (eukaryotic elongation factor 2 kinase): S396 TFDsLPssPssAtPH (in vivo); S366 sPQVRtLsGSRPPLL (in vitro); S78 ssGsPANsFHFkEAW (in vitro); S441 EsENsGDsGyPsEkR (in vitro); S500 RLHLPRAsAVALEVQ (in vivo and in vitro); T348 kLLQsAktILRGtEE (in vivo and in vitro); T353 AktILRGtEEKCGsP (in vitro); S445 sGDsGyPsEkRGELD (in vivo and in vitro); S474 kYEsDEDsLGssGRV (in vitro)
- GSK3B (glycogen synthase kinase 3 beta): S9 SGRPRttsFAEsCkP (in vivo and in vitro)
